p-Hydroquinone (cpd30750) in ModelSEED biochemistry

Synonyms: Reduced quinone

KEGG C15603

Formed in:
- alpha-Cellobiose + C15602 <=> Cellobiose-1,5-lactone + p-Hydroquinone (rxn15322, EC 1.1.99.18)
- beta-Cellobiose + C15602 <=> Cellobiose-1,5-lactone + p-Hydroquinone (rxn15323, EC 1.1.99.18)
- NADPH + H+ + C15602 <=> NADP + p-Hydroquinone (rxn15674, EC 1.6.5.10, 1.6.5.2)
- 9,9'-Di-cis-zeta-carotene + 2 C15602 <=> 7,9,7',9'-Tetra-cis-lycopene + 2 p-Hydroquinone (rxn15682, EC 1.3.5.6)
- Quinate + C15602 <=> 5-Dehydroquinate + p-Hydroquinone (rxn16165, EC 1.1.5.8)
- H2O + D-Amino acid + C15602 <=> NH3 + 2-Oxo acid + p-Hydroquinone (rxn16335, EC 1.4.5.1)
- Formate + C15602 <=> CO2 + p-Hydroquinone (rxn16336, EC 1.1.5.6)
- 9,9'-Di-cis-zeta-carotene + C15602 <=> 7,9,9'-tricis-Neurosporene + p-Hydroquinone (rxn16499, EC 1.3.5.6)
- C15602 + 7,9,9'-tricis-Neurosporene <=> 7,9,7',9'-Tetra-cis-lycopene + p-Hydroquinone (rxn16501, EC 1.3.5.6)
- Cyclic secondary alcohol + C15602 <=> Cyclic ketone + p-Hydroquinone (rxn16590, EC 1.1.5.7)
- D-Glucose + C15602 <=> Gluconolactone + p-Hydroquinone (rxn39262, EC 1.1.5.9)
- L-Malate + C15602 <=> Oxaloacetate + p-Hydroquinone (rxn39263)
- Glycerol-3-phosphate + C15602 <=> Glycerone-phosphate + p-Hydroquinone (rxn39273)
- L-Proline + C15602 <=> 1-Pyrroline-5-carboxylate + p-Hydroquinone (rxn39286, EC 1.5.5.2)
- S-Dihydroorotate + C15602 <=> Orotate + p-Hydroquinone (rxn39312)
- Succinate + C15602 <=> Fumarate + p-Hydroquinone (rxn39326)
- CELB + C15602 <=> Cellobiose-1,5-lactone + p-Hydroquinone (rxn39336)
- CELB + C15602 <=> (Glc)1(Glc-1,5-lactone)1 + p-Hydroquinone (rxn39674)
- NADH + H+ + C15602 <=> NAD + p-Hydroquinone (rxn39806)
- Reduced nicotinamide riboside + C15602 <=> N-Ribosylnicotinamide + p-Hydroquinone (rxn39807)
- H2S + C15602 <=> Polysulfide + p-Hydroquinone (rxn40041, EC 1.8.5.-)
- (R)-2-Hydroxyacid + C15602 <=> 2-Oxo acid + p-Hydroquinone (rxn40373, EC 1.1.5.10)
Consumed in:
- Nitrate + p-Hydroquinone <=> H2O + Nitrite + C15602 (rxn16339, EC 1.7.5.1)
- O2 + Methane + p-Hydroquinone <=> H2O + Methanol + C15602 (rxn16360, EC 1.14.18.3)
- Coenzyme F420 + p-Hydroquinone <=> Reduced coenzyme F420 + C15602 (rxn40330, EC 1.1.98.4)